Pathway figure: Frontier progress of the combination of modern medicine and traditional Chinese medicine in the treatment of hepatocellular carcinoma
Paper: Frontier progress of the combination of modern medicine and traditional Chinese medicine in the treatment of hepatocellular carcinoma. Lai Wei, et al. Chin Med. 2022;17:90. PMC9338659, F4
Candidate Homo sapiens genes, from OCR of the figure and alias matching: CCND1, EGF, EGFR, STAT3, MTOR, XIAP, NDUFA13, ATG5, BAX

Caption: Related pathways and mechanisms involved in the treatment of HCC Integrated traditional Chinese and modern medicine inhibits MDR pathway by reversing P-gp. And through the EGFR and VEGF pathway inhibit the cell proliferation, tumor micro-vessel production and metastasis of HCC, regulate autophagy and induce apoptosis of hepatoma cells. TCM increases ROS production and induces ferroptosis in HCC cells. TCM promotes the curative effect of PD-1 or PD-L1, so as to enhance the immunity of tumor-bearing mice, improve the tumor micro-environment, realize the anti-tumor and improve drug resistance by enhancing chemotherapy, molecular targeted drugs and ICIs
